Organism: Corynebacterium glutamicum (strain R)

Sub-pathway: N-acetyl-alpha-D-glucosamine 1-phosphate from alpha-D-glucosamine 6-phosphate (route II)
Step 2 of 2: Bifunctional protein GlmU, gene glmU (cgR_1044), UniProt A4QCS3, EC 2.7.7.23, 2.3.1.157
  alpha-D-glucosamine 1-phosphate + acetyl-CoA = N-acetyl-alpha-D-glucosamine 1-phosphate + CoA + H(+) [RHEA:13725]
  N-acetyl-alpha-D-glucosamine 1-phosphate + UTP + H(+) = UDP-N-acetyl-alpha-D-glucosamine + diphosphate [RHEA:13509]
  Cofactors: Mg(2+)
  Location: Cytoplasm
  Function: Catalyzes the last two sequential reactions in the de novo biosynthetic pathway for UDP-N-acetylglucosamine (UDP-GlcNAc). The C-terminal domain catalyzes the transfer of acetyl group from acetyl coenzyme A to glucosamine-1-phosphate (GlcN-1-P) to produce N-acetylglucosamine-1-phosphate (GlcNAc-1-P), which is converted into UDP-GlcNAc by the transfer of uridine 5-monophosphate (from uridine 5-triphosphate), a reaction catalyzed by the N-terminal domain.
  Evidence for the pathway: by sequence model

Sub-pathway: UDP-N-acetyl-alpha-D-glucosamine from N-acetyl-alpha-D-glucosamine 1-phosphate
Step 1 of 1: Bifunctional protein GlmU, gene glmU (cgR_1044), UniProt A4QCS3, EC 2.7.7.23, 2.3.1.157
  alpha-D-glucosamine 1-phosphate + acetyl-CoA = N-acetyl-alpha-D-glucosamine 1-phosphate + CoA + H(+) [RHEA:13725]
  N-acetyl-alpha-D-glucosamine 1-phosphate + UTP + H(+) = UDP-N-acetyl-alpha-D-glucosamine + diphosphate [RHEA:13509]
  Cofactors: Mg(2+)
  Location: Cytoplasm
  Evidence for the pathway: by sequence model

Pathway: UDP-N-acetyl-alpha-D-glucosamine biosynthesis (nucleotide-sugar biosynthesis) in Corynebacterium glutamicum (strain R).
